# moclobemide
Type: synthetic organic, approved drug

Targets:
- Monoamine oxidase A [MAOA] (inhibitor, inhibition; pKi 8.3; human; PMID 21680183)
- Monoamine oxidase B [MAOB] (inhibitor, inhibition; pKi 6.0; human; PMID 21680183)